EC 1.3.1.8: acyl-CoA dehydrogenase (NADP(+))

Reaction catalysed:
- a 2,3-saturated acyl-CoA + NADP(+) = a 2,3-dehydroacyl-CoA + NADPH + H(+)
Other names: 2-enoyl-CoA reductase; enoyl coenzyme A reductase
Comments:
- The liver enzyme acts on enoyl-CoA derivatives of carbon chain length 4 to 16, with optimum activity on 2-hexenoyl-CoA.
- In Escherichia coli, cis-specific and trans-specific enzymes exist (cf. EC 1.3.1.37 and EC 1.3.1.38).
Class: Oxidoreductases (EC 1.-.-.-) > Acting on the CH-CH group of donors (EC 1.3.-.-) > With NAD(+) or NADP(+) as acceptor (EC 1.3.1.-)
Rhea reactions: a 2,3-saturated acyl-CoA + NADP(+) = a 2,3-dehydroacyl-CoA + NADPH + H(+) (RHEA:22460)
